Organism: Mycolicibacterium paratuberculosis (strain ATCC BAA-968 / K-10) (Mycobacterium paratuberculosis)

Sub-pathway: CoA from (R)-pantothenate
Step 1 of 5: Pantothenate kinase, gene coaA (MAP_2700), UniProt Q73WG0, EC 2.7.1.33
  (R)-pantothenate + ATP = (R)-4'-phosphopantothenate + ADP + H(+) [RHEA:16373]
  Location: Cytoplasm
  Evidence for the pathway: by sequence model
Step 1 of 5: Type III pantothenate kinase, gene coaX (MAP_0458), UniProt Q743Y3, EC 2.7.1.33
  (R)-pantothenate + ATP = (R)-4'-phosphopantothenate + ADP + H(+) [RHEA:16373]
  Cofactors: NH4(+), K(+)
  Location: Cytoplasm
  Evidence for the pathway: by sequence model
Step 4 of 5: Phosphopantetheine adenylyltransferase, gene coaD (MAP_3002c), UniProt Q73VL1, EC 2.7.7.3
  (R)-4'-phosphopantetheine + ATP + H(+) = 3'-dephospho-CoA + diphosphate [RHEA:19801]
  Cofactors: Mg(2+)
  Location: Cytoplasm
  Evidence for the pathway: by sequence model
Step 5 of 5: Dephospho-CoA kinase, gene coaE (MAP_1326), UniProt Q740M4, EC 2.7.1.24
  3'-dephospho-CoA + ATP = ADP + CoA + H(+) [RHEA:18245]
  Location: Cytoplasm
  Function: Catalyzes the phosphorylation of the 3'-hydroxyl group of dephosphocoenzyme A to form coenzyme A.
  Evidence for the pathway: by sequence model

Pathway: coenzyme A biosynthesis (cofactor biosynthesis) in Mycolicibacterium paratuberculosis (strain ATCC BAA-968 / K-10) (Mycobacterium paratuberculosis).
